Organism: Burkholderia mallei (strain NCTC 10247)

Sub-pathway: GMP from XMP (L-Gln route)
Step 1 of 1: GMP synthase [glutamine-hydrolyzing], gene guaA (BMA10247_1292), UniProt A3MKQ7, EC 6.3.5.2
  XMP + L-glutamine + ATP + H2O = GMP + L-glutamate + AMP + diphosphate + 2 H(+) [RHEA:11680]
  Function: Catalyzes the synthesis of GMP from XMP.
  Evidence for the pathway: by sequence model

Pathway: GMP biosynthesis (purine metabolism) in Burkholderia mallei (strain NCTC 10247).
